EC 1.3.1.33: protochlorophyllide reductase (BRENDA) (part 6 of 6)

Protein in Cyanidioschyzon merolae: studied in [Hoeven 2016]
Natural substrates and products in Cyanidioschyzon merolae: protochlorophyllide + NADPH + H+ -> chlorophyllide a + NADP+ [Hoeven 2016]
Cofactors in Cyanidioschyzon merolae: NADPH [Hoeven 2016]
Inhibitors (-) in Cyanidioschyzon merolae: protochlorophyllide [Hoeven 2016]
KM in Cyanidioschyzon merolae: 0.0012 mM for protochlorophyllide (pH and temperature not specified in the publication) [Hoeven 2016]; 0.172 mM for NADPH (pH and temperature not specified in the publication) [Hoeven 2016]
kcat in Cyanidioschyzon merolae: 0.042 s-1 for NADPH (pH and temperature not specified in the publication) [Hoeven 2016]
Cloning in Cyanidioschyzon merolae: expressed in Escherichia coli BL21(DE3) pLysS cells [Hoeven 2016]
Names used in Cyanidioschyzon merolae: light-driven enzyme protochlorophyllide oxidoreductase [Hoeven 2016]; POR [Hoeven 2016]

Protein in Lyngbya majuscula: studied in [Hoeven 2016]
Natural substrates and products in Lyngbya majuscula: protochlorophyllide + NADPH + H+ -> chlorophyllide a + NADP+ [Hoeven 2016]
Cofactors in Lyngbya majuscula: NADPH [Hoeven 2016]
Inhibitors (-) in Lyngbya majuscula: protochlorophyllide [Hoeven 2016]
KM in Lyngbya majuscula: 0.0078 mM for protochlorophyllide (pH and temperature not specified in the publication) [Hoeven 2016]; 0.0578 mM for NADPH (pH and temperature not specified in the publication) [Hoeven 2016]
kcat in Lyngbya majuscula: 0.102 s-1 for NADPH (pH and temperature not specified in the publication) [Hoeven 2016]
Cloning in Lyngbya majuscula: expressed in Escherichia coli BL21(DE3) pLysS cells [Hoeven 2016]
Names used in Lyngbya majuscula: light-driven enzyme protochlorophyllide oxidoreductase [Hoeven 2016]; POR [Hoeven 2016]

Protein in Nostoc punctiforme: studied in [Hoeven 2016]
Natural substrates and products in Nostoc punctiforme: protochlorophyllide + NADPH + H+ -> chlorophyllide a + NADP+ [Hoeven 2016]
Cofactors in Nostoc punctiforme: NADPH [Hoeven 2016]
Inhibitors (-) in Nostoc punctiforme: protochlorophyllide [Hoeven 2016]
KM in Nostoc punctiforme: 0.002 mM for protochlorophyllide (pH and temperature not specified in the publication) [Hoeven 2016]; 0.0048 mM for NADPH (pH and temperature not specified in the publication) [Hoeven 2016]
kcat in Nostoc punctiforme: 0.035 s-1 for NADPH (pH and temperature not specified in the publication) [Hoeven 2016]
Cloning in Nostoc punctiforme: expressed in Escherichia coli BL21(DE3) pLysS cells [Hoeven 2016]
Names used in Nostoc punctiforme: light-driven enzyme protochlorophyllide oxidoreductase [Hoeven 2016]; POR [Hoeven 2016]

Protein in Physcomitrium patens: studied in [Hoeven 2016]
Natural substrates and products in Physcomitrium patens: protochlorophyllide + NADPH + H+ -> chlorophyllide a + NADP+ [Hoeven 2016]
Cofactors in Physcomitrium patens: NADPH [Hoeven 2016]
Inhibitors (-) in Physcomitrium patens: protochlorophyllide [Hoeven 2016]
KM in Physcomitrium patens: 0.0022 mM for NADPH (pH and temperature not specified in the publication) [Hoeven 2016]; 0.0023 mM for protochlorophyllide (pH and temperature not specified in the publication) [Hoeven 2016]
kcat in Physcomitrium patens: 0.019 s-1 for NADPH (pH and temperature not specified in the publication) [Hoeven 2016]
Cloning in Physcomitrium patens: expressed in Escherichia coli BL21(DE3) pLysS cells [Hoeven 2016]
Names used in Physcomitrium patens: light-driven enzyme protochlorophyllide oxidoreductase [Hoeven 2016]; POR [Hoeven 2016]

Protein in Secale cereale: rye; L. cv Rheidol [Griffiths 1982]; rye [Dehesh 1986b]
Natural substrates and products in Secale cereale: protochlorophyllide + NADPH -> chlorophyllide + NADP+ [Griffiths 1982, Dehesh 1986b]
Localisation in Secale cereale: cytoplasm (nuclear-encoded cytoplasmically sythesized, posttranslationally processed on import into plastids) [Griffiths 1982]; etioplast [Griffiths 1982]; plastid [Griffiths 1982, Dehesh 1986b]
Source tissue in Secale cereale: leaf [Griffiths 1982, Dehesh 1986b]
Names used in Secale cereale: Pchilde reductase [Griffiths 1982]

Protein in Nicotiana benthamiana: studied in [Lee 2013]
Natural substrates and products in Nicotiana benthamiana: protochlorophyllide + NADPH + H+ -> chlorophyllide a + NADP+ [Lee 2013]
Cofactors in Nicotiana benthamiana: NADPH [Lee 2013]
Localisation in Nicotiana benthamiana: chloroplast [Lee 2013]
Source tissue in Nicotiana benthamiana: leaf [Lee 2013]
Stability in Nicotiana benthamiana: the chaperone-like protein of por1 (CPP1) plays a role in the regulation of enzyme stability and function [Lee 2013]
Names used in Nicotiana benthamiana: Light-dependent protochlorophyllide oxidoreductase [Lee 2013]; POR [Lee 2013]

Protein in Pinus taeda: loblolly pine [Armstrong 1995, Su 2001]; studied in [Masuda 2004]
Natural substrates and products in Pinus taeda: protochlorophyllide + NADPH -> chlorophyllide + NADP+ [Armstrong 1995, Su 2001]
Substrates and products in Pinus taeda: protochlorophyllide + NADPH -> chlorophyllide + NADP+ [Masuda 2004]
Cofactors in Pinus taeda: NADPH [Masuda 2004]
Source tissue in Pinus taeda: culture condition:dark-grown cell (high expression in dark-grown cell, light-resonse during greening) [Masuda 2004]
Names used in Pinus taeda: PORA [Masuda 2004]

Protein in Cucumis sativus: cucumber [Chahdi 1998, Su 2001]; PORA (Q41249) [Masuda 2004]
Natural substrates and products in Cucumis sativus: protochlorophyllide + NADPH -> chlorophyllide + NADP+ [Chahdi 1998, Su 2001]
Substrates and products in Cucumis sativus: protochlorophyllide + NADPH -> chlorophyllide + NADP+ [Masuda 2004]
Cofactors in Cucumis sativus: NADPH [Masuda 2004]
Source tissue in Cucumis sativus: culture condition (low expression, light-response during greening, expression in mature cells) [Masuda 2004]; mature cell [Masuda 2004]

Protein in Picea abies: studied in [Stolarik 2017]
Natural substrates and products in Picea abies: protochlorophyllide + NADPH + H+ -> chlorophyllide a + NADP+ [Stolarik 2017]
Cofactors in Picea abies: NADPH [Stolarik 2017]
Source tissue in Picea abies: leaf [Stolarik 2017]
Names used in Picea abies: light-dependent NADPH-protochlorophyllide oxidoreductase [Stolarik 2017]; LPOR [Stolarik 2017]; POR [Stolarik 2017]

Protein in Solanum lycopersicum: studied in [Masuda 2004]
Substrates and products in Solanum lycopersicum: protochlorophyllide + NADPH -> chlorophyllide + NADP+ [Masuda 2004]
Cofactors in Solanum lycopersicum: NADPH [Masuda 2004]
Names used in Solanum lycopersicum: POR1 [Masuda 2004]; POR2 [Masuda 2004]; POR3 [Masuda 2004]

Protein in Cucurbita pepo: squash [Dehesh 1986a, Begley 1989, Su 2001]
Natural substrates and products in Cucurbita pepo: protochlorophyllide + NADPH -> chlorophyllide + NADP+ [Dehesh 1986a, Begley 1989, Su 2001]
Molecular weight in Cucurbita pepo: 36000 Da [Dehesh 1986a, Su 2001]; 37000 Da [Begley 1989]
Stability in Cucurbita pepo: unstable membrane-bound protein [Begley 1989]

Protein in Pinus strobus: white pine [Armstrong 1995, Su 2001]; studied in [Masuda 2004]
Natural substrates and products in Pinus strobus: protochlorophyllide + NADPH -> chlorophyllide + NADP+ [Armstrong 1995, Su 2001]
Substrates and products in Pinus strobus: protochlorophyllide + NADPH -> chlorophyllide + NADP+ [Masuda 2004]
Cofactors in Pinus strobus: NADPH [Masuda 2004]

Protein in Amaranthus tricolor: studied in [Masuda 2004]
Substrates and products in Amaranthus tricolor: protochlorophyllide + NADPH -> chlorophyllide + NADP+ [Masuda 2004]
Cofactors in Amaranthus tricolor: NADPH [Masuda 2004]
Names used in Amaranthus tricolor: POR1 [Masuda 2004]; POR2 [Masuda 2004]

Protein in Vigna radiata: CipPor (Q9LKH8) [Masuda 2004]
Natural substrates and products in Vigna radiata: protochlorophyllide + NADPH -> chlorophyllide + NADP+ (constitutive enzyme) [Masuda 2004]
Substrates and products in Vigna radiata: protochlorophyllide + NADPH -> chlorophyllide + NADP+ [Masuda 2004]
Cofactors in Vigna radiata: NADPH [Masuda 2004]
Source tissue in Vigna radiata: culture condition:dark-grown cell (high expression in, constitutive enzyme) [Masuda 2004]

Protein in Tetradesmus obliquus: studied in [Martin 1997]
Natural substrates and products in Tetradesmus obliquus: protochlorophyllide + NADPH -> chlorophyllide + NADP+ [Martin 1997]
KM in Tetradesmus obliquus: 0.00019 mM for protochlorophyllide [Martin 1997]; 0.0042 mM for NADPH [Martin 1997]

Protein in Bigelowiella natans: studied in [Masuda 2004]
Substrates and products in Bigelowiella natans: protochlorophyllide + NADPH -> chlorophyllide + NADP+ [Masuda 2004]
Cofactors in Bigelowiella natans: NADPH [Masuda 2004]
Source tissue in Bigelowiella natans: culture condition:dark-grown cell (high expression in, no light-response during greening) [Masuda 2004]

Protein in Lactuca sativa: studied in [Masuda 2004]
Substrates and products in Lactuca sativa: protochlorophyllide + NADPH -> chlorophyllide + NADP+ [Masuda 2004]
Cofactors in Lactuca sativa: NADPH [Masuda 2004]
Names used in Lactuca sativa: POR1 [Masuda 2004]

Protein in Arabidopsis sp.: studied in [Frick 2003]
Natural substrates and products in Arabidopsis sp.: protochlorophyllide + NADPH -> chlorophyllide + NADP+ (PORB and PORC seem to play redundant roles in maintaining light-dependent chlorophyll biosynthesis in green plants and are together essential for growth and development) [Frick 2003]
Names used in Arabidopsis sp.: PORB [Frick 2003]; PORC [Frick 2003]

Protein in Lepidium sativum: cress [Armstrong 1995]
Natural substrates and products in Lepidium sativum: protochlorophyllide + NADPH -> chlorophyllide + NADP+ [Armstrong 1995]
Source tissue in Lepidium sativum: seedling [Armstrong 1995]

Protein in Anabaena sp.: PCC 7120 [Masuda 2004]
Substrates and products in Anabaena sp.: protochlorophyllide + NADPH -> chlorophyllide + NADP+ [Masuda 2004]
Cofactors in Anabaena sp.: NADPH [Masuda 2004]

Protein in Thermosynechococcus vestitus BP-1: studied in [Masuda 2004]
Substrates and products in Thermosynechococcus vestitus BP-1: protochlorophyllide + NADPH -> chlorophyllide + NADP+ [Masuda 2004]
Cofactors in Thermosynechococcus vestitus BP-1: NADPH [Masuda 2004]

Protein in Auxenochlorella protothecoides: enzyme components protein L, protein N and protein B are all transcribed constitutively independent of illumination and presence of glucose. Steady-state amounts of proteins in the light-grown cells are two- to threefold greater than in dark-grown cells. Approximately the same amount of protein is present in cultures grown mixtrophically or heterotrophically both containing glucose. Much less protein is present in photoautotrophic cells. Therefore light-independent enzyme activity depends on post-transcriptional and post-translational regulation and switches on both in light and dark [Shi 2006]
Names used in Auxenochlorella protothecoides: light-independent protochlorophyllide oxidoreductase [Shi 2006]; LIPOR [Shi 2006]

Protein in Dinoroseobacter shibae DFL12T: studied in [Kaschner 2014]
Natural substrates and products in Dinoroseobacter shibae DFL12T: protochlorophyllide + NADPH + H+ -> chlorophyllide a + NADP+ [Kaschner 2014]

Protein in Rhodobacter capsulatus ATCC BAA-309: bchB (P26163) [Silva 2014]
Natural substrates and products in Rhodobacter capsulatus ATCC BAA-309: protochlorophyllide + NADPH + H+ -> chlorophyllide a + NADP+ [Silva 2014]

Protein in Chlamydomonas reinhardtii 4A+: PORA (Q39617) [Zhang 2018]
Natural substrates and products in Chlamydomonas reinhardtii 4A+: chlorophyllide a + NADP+ <=> protochlorophyllide + NADPH + H+ [Zhang 2018]

Protein in Leptolyngbya boryana dg5: por (O66148) [Yamamoto 2020]
Natural substrates and products in Leptolyngbya boryana dg5: protochlorophyllide + NADPH + H+ -> chlorophyllide a + NADP+ [Yamamoto 2020]

Protein in Dinoroseobacter shibae DFL12: Dshi_4160 (A8LUF3) [Vedalankar 2019]
Natural substrates and products in Dinoroseobacter shibae DFL12: protochlorophyllide + NADPH + H+ <=> chlorophyllide a + NADP+ [Vedalankar 2019]

Protein in Auxenochlorella protothecoides CS-41: enzyme components protein L, protein N and protein B are all transcribed constitutively independent of illumination and presence of glucose. Steady-state amounts of proteins in the light-grown cells are two- to threefold greater than in dark-grown cells. Approximately the same amount of protein is present in cultures grown mixtrophically or heterotrophically both containing glucose. Much less protein is present in photoautotrophic cells. Therefore light-independent enzyme activity depends on post-transcriptional and post-translational regulation and switches on both in light and dark [Shi 2006]

References:
[Griffiths 1982] Griffiths, W.T.; Beer, N.S. Site of synthesis of NADPH protochlorophyllide oxidoreductase in rye (Secale cereale) (1982), Plant Physiol., 70, 1014-1018.
[Dehesh 1986a] Dehesh, K.; Klaas, M.; Haeuser, I.; Apel, K. Light-induced changes in the distribution of the 36000-Mr polypeptide of NADPH-protochlorophyllide oxidoreductase within different cellular compartments of barley (Hordeum vulgare L.) I. Localization by immunoblotting in isolated plastids and total leaf extracts (1986), Planta, 169, 162-171.
[Dehesh 1986b] Dehesh, K.; Van Cleve, B.; Ryberg, H.; Apel, K. Light-induced changes in the distribution of the 36000-Mr polypeptide of NADPH-protochlorophyllide oxidoreductase within different cellular compartments of barley (Hordeum vulgare L.) II. Lacalization by immunogold labelling in ultrathin sections (1986), Planta, 169, 172-183.
[Begley 1989] Begley, T.P.; Young, H. Protochlorophyllide reductase. 1. Determination of the regiochemistry and the stereochemistry of the reduction of protochlorophyllide to chlorophyllide (1989), J. Am. Chem. Soc., 111, 3095-3096.
[Armstrong 1995] Armstrong, G.A.; Runge, S.; Frick, G.; Sperling, U.; Apel, K. Identification of NADPH:protochlorophyllide oxidoreductases A and B: a branched pathway for light-dependent chlorophyll biosynthesis in Arabidopsis thaliana (1995), Plant Physiol., 108, 1505-1517.
[Martin 1997] Martin, G.E.M.; Timko, M.P.; Wilks, H.M. Purification and kinetic analysis of pea (Pisum sativum L.) NADPH:protochlorophyllide oxidoreductase expressed as a fusion with maltose-binding protein in Escherichia coli (1997), Biochem. J., 325, 139-145.
[Chahdi 1998] Chahdi, M.A.O.; Schoefs, B.; Franck, F. Isolation and characterization of photoactive complexes of NADPH:protochlorophyllide oxidoreductase from wheat (1998), Planta, 206, 673-680.
[Su 2001] Su, Q.; Frick, G.; Armstrong, G.; Apel, K. POR C of Arabidopsis thaliana: a third light- and NADPH-dependent protochlorophyllide oxidoreductase that is differentially regulated by light (2001), Plant Mol. Biol., 47, 805-813.
[Masuda 2004] Masuda, T.; Takamiya, K.i. Novel insights into the enzymology, regulation and physiological functions of light-dependent protochlorophyllide oxidoreductase in angiosperms (2004), Photosynth. Res., 81, 1-29.
[Frick 2003] Frick, G.; Su, Q.; Apel, K.; Armstrong, G.A. An Arabidopsis porB porC double mutant lacking light-dependent NADPH:protochlorophyllide oxidoreductases B and C is highly chlorophyll-deficient and developmentally arrested (2003), Plant J., 35, 141-153.
[Shi 2006] Shi, C.; Shi, X. Characterization of three genes encoding the subunits of light-independent protochlorophyllide reductase in Chlorella protothecoides CS-41 (2006), Biotechnol. Prog., 22, 1050-1055.
[Hoeven 2016] Hoeven, R.; Hardman, S.J.; Heyes, D.J.; Scrutton, N.S. Cross-species analysis of protein dynamics associated with hydride and proton transfer in the catalytic cycle of the light-driven enzyme protochlorophyllide oxidoreductase (2016), Biochemistry, 55, 903-913.
[Kaschner 2014] Kaschner, M.; Loeschcke, A.; Krause, J.; Minh, B.Q.; Heck, A.; Endres, S.; Svensson, V.; Wirtz, A.; von Haeseler, A.; Jaeger, K.E.; Drepper, T.; Krauss, U. Discovery of the first light-dependent protochlorophyllide oxidoreductase in anoxygenic phototrophic bacteria (2014), Mol. Microbiol., 93, 1066-1078.
[Silva 2014] Silva, P.J. With or without light: comparing the reaction mechanism of dark-operative protochlorophyllide oxidoreductase with the energetic requirements of the light-dependent protochlorophyllide oxidoreductase (2014), PeerJ., 2, e551.
[Stolarik 2017] Stolarik, T.; Hedtke, B.; Santrucek, J.; Ilik, P.; Grimm, B.; Pavlovic, A. Transcriptional and post-translational control of chlorophyll biosynthesis by dark-operative protochlorophyllide oxidoreductase in Norway spruce (2017), Photosynth. Res., 132, 165-179.
[Lee 2013] Lee, J.Y.; Lee, H.S.; Song, J.Y.; Jung, Y.J.; Reinbothe, S.; Park, Y.I.; Lee, S.Y.; Pai, H.S. Cell growth defect factor1/chaperone-like protein of POR1 plays a role in stabilization of light-dependent protochlorophyllide oxidoreductase in Nicotiana benthamiana and Arabidopsis (2013), Plant Cell, 25, 3944-3960.
[Zhang 2018] Zhang, W.; Zhong, H.; Lu, H.; Zhang, Y.; Deng, X.; Huang, K.; Duanmu, D. Characterization of ferredoxin-dependent biliverdin reductase PCYA1 reveals the dual function in retrograde bilin biosynthesis and interaction with light-dependent protochlorophyllide oxidoreductase LPOR in Chlamydomonas reinhardtii (2018), Front. Plant Sci., 9, 676 .
[Yamamoto 2020] Yamamoto, H.; Kojima-Ando, H.; Ohki, K.; Fujita, Y. Formation of prolamellar-body-like ultrastructures in etiolated cyanobacterial cells overexpressing light-dependent protochlorophyllide oxidoreductase in Leptolyngbya boryana (2020), J. Gen. Appl. Microbiol., 66, 129-139 .
[Vedalankar 2019] Vedalankar, P.; Tripathy, B. Evolution of light-independent protochlorophyllide oxidoreductase (2019), Protoplasma, 256, 293-312 .